ZSCAN18 (zinc finger and SCAN domain containing 18)
Homo sapiens, OmniPath curated transcription factor targets

Targets, with the resources that list them (1):
- CDKN2A (cyclin dependent kinase inhibitor 2A): CollecTRI, DoRothEA, HTRI, HTRIdb; PMID 19340300
